MNXR118338: reaction in the MetaNetX namespace

Reaction: FMNH2 (MNXM1107623) + 2 H(+) (MNXM1) + a long-chain fatty acyl-[acyl-carrier protein] (MNXM730372) + O2 (MNXM735438) = a 7-hydroxy-long-chain acyl-[acp] (MNXM114479) + FMN (MNXM1364147) + H2O (WATER)
Mass and charge balanced.

The same reaction in each source database:
- MetaCyc RXN-13835: a long-chain fatty acyl-[acyl-carrier protein] + a reduced flavodoxin + dioxygen => a 7-hydroxy-long-chain acyl-[acp] + an oxidized flavodoxin + H2O
